A wide variety of tissues
Organism: Homo sapiens
Source: UniProt tissue, tissue

Members (12):
BAD, BAK1, BAX, CASP8, FADD, FLVCR1-DT, GSTM4, KCTD13, MYLK, SMN1, SOX6, SREBF1